Caption: A schematic illustration representing different WNT signaling pathways. (A) Canonical WNT signaling. Left panel shows inactive pathway. In the absence of WNT ligands, β-catenin is phosphorylated by the destruction complex, constituted by the scaffolding proteins APC and AXIN and the kinases GSK3β and CK1α. Then, β-catenin is ubiquitinated and targeted for proteasomal degradation by the complex containing β-TrCP, FBXW7, NEDDL4, and WTX proteins. Thus, β-catenin degradation prevents its presence in the nucleus where a complex formed by TCF/LEF and TLE/Groucho binds HDACs to inhibit transcription of target genes. Right panel shows canonical WNT signaling active. The binding of WNT ligands to FZD receptors and LRP co-receptors activates WNT signaling. LRP receptors are phosphorylated by CK1α and GSK3β. Then, DVL proteins polymerize and are activated at the plasma membrane inhibiting the destruction complex. This results in stabilization and accumulation of β-catenin in the cytosol and its subsequent translocation into the nucleus where it displaces TLE/Groucho repressors forming an active complex with TCF/LEF proteins that bind co-activators such as CBP/p300, BRG1, BCL9, and PYGO. An alternative way of β-catenin signaling includes the disruption of epithelial E-cadherin interactions, which breaks the binding of β-catenin to the cytoplasmic domain of cadherin and leads to the accumulation of β-catenin first in the cytosol, and later in the nucleus. (B) Schematic illustration representing the main non-canonical WNT pathways. Left panel shows the WNT/PCP pathway. WNT ligands bind to the FZD receptor and the co-receptors ROR 1/2 (or RYK). Then, DVL is recruited and activated followed by VANGL activation. Then DVL binds to the small GTPase RHO A with the collaboration of the cytoplasmic protein DAAM1. The small GTPases RAC1 and RHO activate ROCK and JNK. This leads to rearrangements of the cytoskeleton and/or transcriptional responses via for example, ATF2 and/or NFAT. Right panel shows the WNT/Ca2+ pathway. The signaling is initiated when WNT ligands bind to the FZD receptor and the co-receptor ROR 1/2 (or RYK). Then, DVL is recruited and activated and binds to the small GTPase which activates phospholipase C leading to intracellular calcium fluxes and downstream calcium dependent cytoskeletal and/or transcriptional responses. APC, adenomatous polyposis coli; BCL9, B-cell CLL/lymphoma 9 protein; β-TrCP, β-Transducin repeat-containing protein; BRG1, Brahma related gene 1; CAMKII, calmodulin-dependent protein kinase II; CBP, CREB-binding protein; CDC42, cell division control protein 42; CELSR, cadherin EGF LAG seven-pass G-type receptor; CK1α,ε,δ, casein kinase 1α,ε,δ; DAAM1, DVL associated activator of morphogenesis; DAG, diacylglycerol; DVL, disheveled; FBXW7, F box/WD repeat-containing protein 7; FZD, Frizzled; GSK3β, glycogen synthase kinase 3β; IP3, inositol 1,4,5 triphosphate; JNK, JUN kinase; LGR5, Leucine-rich repeat-containing G-protein-coupled receptor 5; LRP5/6, low-density lipoprotein receptor-related protein 5/6; NEDD4L, neural precursor cell expressed, developmentally downregulated 4-like; NFAT, nuclear factor of activated T cells; NF-κB, nuclear factor kappa B; PK, Prickle; PKC, protein kinase C; PLC, Phospholipase C; p300, E1A Binding Protein p300; RAC, Ras-related C3 botulinum toxin substrate; RHOA, Ras homolog gene family member A; ROCK, Rho kinase; ROR1/2, bind tyrosine kinase-like orphan receptor 1 or 2; RYK, receptor-like tyrosine kinase; TBP, TATA-binding protein; PRCN, Porcupine; PYGO, Pygopus; RNF43, Ring finger protein 43; RSPO, R-spondin; TCF/LEF, T-cell factor/lymphoid enhancer factor; TLE, Transducin-Like Enhancer of Split proteins; VANGL, Van Gogh-like; WTX, Wilms tumor suppressor protein complex; YAP/TAZ, Yes-associated protein/Transcriptional co-activator with a PDZ-binding domain; ZNRF3, Zinc and Ring Finger 3. Created with BioRender.com.
Paper: WNT Signaling in Tumors: The Way to Evade Drugs and Immunity. Elena Martin-Orozco, et al. Front Immunol. 2019;10:2854. PMC6934036, F1
Pathway figure: A schematic illustration representing different WNT signaling pathways
